Caption: A hypothetical model of the G-protein-coupled receptor (GPCR) intracellular cascade in the insecticide resistance of insects, according to the hypothetical pathway constructed for GPCRs in human cells [] and in mosquitoes [,,]. The constitutive expressed GPCR in resistant mosquitoes activates the G-protein alpha s-subunit (Gαs), which stimulates adenylate cyclase to convert ATP to cAMP. cAMP activates the protein kinase A, which is involved in the increased expression of cytochrome P450 genes [,], resulting in elevating the detoxification ability of insects to insecticides. Inhibitions of cAMP production or PKA activity can interrupt this regulation pathway; the decreased production of cAMP or PKA activity is strongly associated with the decreased expression of resistance-related P450 genes and increased sensitivity to insecticides in both mosquitoes [,].
Paper: G-Protein Coupled Receptors (GPCRs): Signaling Pathways, Characterization, and Functions in Insect Physiology and Toxicology. Nannan Liu, et al. Int J Mol Sci. 2021 May;22(10):5260. PMC8156084, F3
Pathway figure: G-Protein Coupled Receptors (GPCRs): Signaling Pathways, Characterization, and Functions in Insect Physiology and Toxicology
